NF1P6 (Homo sapiens): relations recorded in Comparative Toxicogenomics Database

NF1P6 is affected by cadmium dichloride [PMID 26472689].